A mathematical model (Saccharomyces cerevisiae)

Compartments: compartment (size 1) GO:0005623

Species
- AA: initial 1; fixed; CHEBI:33704
- Clb2: initial 0.997; UniProt P24869 CLB2
- degr: initial 1; fixed
- Cdc20: initial 0; UniProt P26309 CDC20
- Cdh1: initial 3.8e-05; UniProt P53197 CDH1
- inactive Cdh1: symbol Cdh1_i; fixed; UniProt P53197 CDH1
- securinT: initial 0.6; UniProt P40316 PDS1
- securin: fixed; UniProt P40316 PDS1
- separaseT: initial 0.25; UniProt Q03018 ESP1
- separase: fixed; UniProt Q03018 ESP1
- securin:separase: symbol securinseparase; initial 0.248; UniProt P40316 PDS1; UniProt Q03018 ESP1
- Net1: initial 0.098; UniProt P47035 NET1
- Net1Cdc14: initial 0.485; UniProt P47035 NET1; UniProt Q00684 CDC14
- PoloT: initial 0.99; UniProt P32562 CDC5
- Polo: initial 0.945; UniProt P32562 CDC5
- inactive Polo: symbol Polo_i; fixed; UniProt P32562 CDC5
- Tem1: initial 0.00389; UniProt P38987 TEM1
- inactive Tem1: symbol Tem1_i; fixed; UniProt P38987 TEM1
- Cdc15: initial 0.0257; UniProt P27636 CDC15
- inactive Cdc15: symbol Cdc15_i; fixed; UniProt P27636 CDC15
- MEN: initial 8e-06; UniProt P38987 TEM1; UniProt P27636 CDC15
- PP2A: fixed; UniProt Q00362 CDC55
- Net1P: fixed; UniProt P47035 NET1; KEGG C00562
- Cdc14: fixed; UniProt Q00684 CDC14

Reactions
1. v1 (production): AA <=> Clb2
   rate = ksclb2
   GO:0006412
2. v2 (degradation): Clb2 <=> degr
   modifiers: Cdc20 (raises the rate), Cdh1 (raises the rate)
   rate = (kdclb2 + kadclb2 * Cdc20 + kaadclb2 * Cdh1) * Clb2
   GO:0030163
3. v3 (production): AA <=> Cdc20
   rate = kscdc20
   GO:0006412
4. v4 (degradation): Cdc20 <=> degr
   modifier: Cdh1 (raises the rate)
   rate = (kdcdc20 + kadcdc20 * Cdh1) * Cdc20
   GO:0030163
5. v5 (conformational transition): inactive Cdh1 <=> Cdh1
   modifier: Cdc14 (raises the rate)
   rate = (kdcdh + kadcdh * Cdc14) * (Cdh1T - Cdh1) / (Jcdh + Cdh1T - Cdh1)
   GO:0006464
6. v6 (conformational transition): Cdh1 <=> inactive Cdh1
   rate = kapcdh * Cdk * Cdh1 / (Jcdh + Cdh1)
   GO:0006464
7. v7 (production): AA <=> securinT + securin
   rate = kssecurin
   GO:0006412
8. v8 (degradation): securinT + securin <=> degr
   modifier: Cdc20 (raises the rate)
   rate = (kdsecurin + kadsecurin * Cdc20) * securinT
   GO:0030163
9. v9 (production): AA <=> separaseT + separase
   rate = ksseparase
   GO:0006412
10. v10 (degradation): separaseT + separase <=> degr
   rate = kdseparase * separaseT
   GO:0030163
11. v11 (protein complex formation): securin + separase <=> securin:separase
   rate = lasecurin * securin * separase - ldsecurin * securinseparase
   GO:0006461
12. securinseparase securindegradation (degradation): securin:separase <=> separase
   modifier: Cdc20 (raises the rate)
   rate = (kdsecurin + kadsecurin * Cdc20) * securinseparase
   GO:0043241
13. securin:separase separase degradation (degradation): securin:separase <=> securin
   rate = kdseparase * securinseparase
   GO:0043241
14. Net1P dephosphorylation (dephosphorylation): Net1P <=> Net1
   modifiers: Cdc14, Clb2, PP2A
   rate = (kad * Cdc14 + kd * PP2A) * Net1P / (Jnet + Net1P)
   GO:0016311
15. Net1 phosphorylation (phosphorylation): Net1 <=> Net1P
   modifiers: MEN (raises the rate), Net1Cdc14 (lowers the rate), Clb2 (raises the rate)
   rate = (kp * Cdk + kap * MEN) * Net1 / (Jnet + Net1 + Net1Cdc14)
   GO:0016310
16. v15 (protein complex formation): Net1 <=> Net1Cdc14
   modifier: Cdc14 (raises the rate)
   rate = lanet * Net1 * Cdc14
   GO:0006461
17. v16 (dissociation): Net1Cdc14 <=> Net1
   rate = ldnet * Net1Cdc14
   GO:0043241
18. Net1Cdc14 phosphorylation (phosphorylation): Net1Cdc14 <=> Net1P
   modifiers: MEN (raises the rate), Net1 (lowers the rate), Clb2 (raises the rate)
   rate = (kp * Cdk + kap * MEN) * Net1Cdc14 / (Jnet + Net1 + Net1Cdc14)
   GO:0016310
19. v18 (production): AA <=> PoloT + inactive Polo
   rate = kspolo
   GO:0006412
20. v19 (degradation): PoloT + inactive Polo <=> degr
   modifier: Cdh1 (raises the rate)
   rate = (kdpolo + kadpolo * Cdh1) * PoloT
   GO:0030163
21. v20 (conformational transition): inactive Polo <=> Polo
   modifier: PoloT (raises the rate)
   rate = (kapolo + kaapolo * Cdk) * (PoloT - Polo) / (Jpolo + PoloT - Polo)
   GO:0006464
22. v21 (conformational transition): Polo <=> inactive Polo
   rate = kipolo * Polo / (Jpolo + Polo)
   GO:0006464
23. v22 (degradation): Polo <=> degr
   modifier: Cdh1 (raises the rate)
   rate = (kdpolo + kadpolo * Cdh1) * Polo
   GO:0030163
24. v23 (conformational transition): inactive Tem1 <=> Tem1
   modifier: Polo (raises the rate)
   rate = (katem + kaatem * Polo) * (Tem1T - Tem1) / (Jtem1 + Tem1T - Tem1)
   GO:0006464
25. v24 (conformational transition): Tem1 <=> inactive Tem1
   modifier: PP2A (raises the rate)
   rate = (kitem + kaitem * PP2A) * Tem1 / (Jtem1 + Tem1)
   GO:0006464
26. v25 (conformational transition): inactive Cdc15 <=> Cdc15
   modifier: Cdc14 (raises the rate)
   rate = (kacdc15 + kaacdc15 * Cdc14) * (Cdc15T - Cdc15) / (Jcdc15 + Cdc15T - Cdc15)
   GO:0006464
27. v26 (conformational transition): Cdc15 <=> inactive Cdc15
   rate = (kicdc15 + kaicdc15 * Cdk) * Cdc15 / (Jcdc15 + Cdc15)
   GO:0006464
28. v27 (production): AA <=> MEN
   modifiers: Tem1 (raises the rate), Cdc15 (raises the rate)
   rate = lamen * (Tem1 - MEN) * (Cdc15 - MEN)
   GO:0006412
29. v28 (degradation): MEN <=> degr
   rate = ldmen * MEN
   GO:0030163
30. Tem1 degradation in MEN (degradation): MEN => (nothing)
   modifiers: Tem1, PP2A (raises the rate)
   rate = (kitem + kaitem * PP2A) * MEN / (Jtem1 + Tem1)
   GO:0030163
31. Cdc15 degradation in MEN (degradation): MEN => (nothing)
   modifiers: Cdc15 (lowers the rate), Clb2 (raises the rate)
   rate = (kicdc15 + kaicdc15 * Cdk) * MEN / (Jcdc15 + Cdc15)
   GO:0030163

Rules and equations
- separase = separaseT - securinseparase
- Cdh1_i = Cdh1T - Cdh1
- Tem1_i = Tem1T - Tem1
- securin = securinT - securinseparase
- Polo_i = PoloT - Polo
- Cdk = Clb2 / (1 + Inh)
- Net1P = Net1T - Net1 - Net1Cdc14
- Cdc14 = Cdc14T - Net1Cdc14
- Cdc15_i = Cdc15T - Cdc15
- PP2A = (1 + kpp * ki * separase) / (1 + ki * separase) * PP2AT

Parameters
ksclb2 = 0.03; kdclb2 = 0.03; kadclb2 = 0.2; kaadclb2 = 2; kscdc20 = 0.015; kdcdc20 = 0.05; kadcdc20 = 2; kdcdh = 0.01; kadcdh = 1; kapcdh = 1; Jcdh = 0.0015; Cdh1T = 1
kssecurin = 0.03; kdsecurin = 0.05; kadsecurin = 2; ksseparase = 0.001; kdseparase = 0.004; lasecurin = 500; ldsecurin = 1; kad = 0.1; kd = 0.45; kp = 0.4; kap = 2; Jnet = 0.2
lanet = 500; ldnet = 1; Net1T = 1; Cdc14T = 0.5; kspolo = 0.01; kdpolo = 0.01; kadpolo = 0.25; kapolo = 0; kaapolo = 0.5; kipolo = 0.1; Jpolo = 0.25; katem = 0
kaatem = 0.5; kitem = 0.1; kaitem = 1; Jtem1 = 0.005; Tem1T = 1; kacdc15 = 0.02; kaacdc15 = 0.5; kicdc15 = 0; kaicdc15 = 0.2; Jcdc15 = 0.2; lamen = 10; ldmen = 0.1
Cdc15T = 1; kpp = 0.1; ki = 20; PP2AT = 1; Inh = 0

This is Queralt2006_MitoticExit_Cdc55DownregulationBySeparase (BioModels BIOMD0000000409).

Organism: Saccharomyces cerevisiae
Publication: PMID 16713564
Annotated as: GO:0000278

This model is from the article:
Downregulation of PP2A(Cdc55) phosphatase by separase initiates mitotic exit in budding yeast.
Queralt E, Lehane C, Novak B, Uhlmann F. Cell. 2006 May 19;125(4):719-32. 16713564 ,
Abstract:
After anaphase, the high mitotic cyclin-dependent kinase (Cdk) activity is downregulated to promote exit from mitosis. To this end, in the budding yeast S. cerevisiae, the Cdk counteracting phosphatase Cdc14 is activated. In metaphase, Cdc14 is kept inactive in the nucleolus by its inhibitor Net1. During anaphase, Cdk- and Polo-dependent phosphorylation of Net1 is thought to release active Cdc14. How Net1 is phosphorylated specifically in anaphase, when mitotic kinase activity starts to decline, has remained unexplained. Here, we show that PP2A(Cdc55) phosphatase keeps Net1 underphosphorylated in metaphase. The sister chromatid-separating protease separase, activated at anaphase onset, interacts with and downregulates PP2A(Cdc55), thereby facilitating Cdk-dependent Net1 phosphorylation. PP2A(Cdc55) downregulation also promotes phosphorylation of Bfa1, contributing to activation of the "mitotic exit network" that sustains Cdc14 as Cdk activity declines. These findings allow us to present a new quantitative model for mitotic exit in budding yeast.